PROTEIN-CHEA (cpd29527) in ModelSEED biochemistry

Formed in:
- CHEY-MONOMER + MONOMER0-4206 <=> PHOSPHO-CHEY + PROTEIN-CHEA (rxn28777)
- CHEB-MONOMER + MONOMER0-4206 <=> PHOSPHO-CHEB + PROTEIN-CHEA (rxn28778)
Consumed in:
- ATP + PROTEIN-CHEA <=> ADP + MONOMER0-4206 (rxn28776)